# Coloboma of lens
Organism: Homo sapiens
Source: DisGeNet, disease

Members (4):
1. ABCB6, FZD5, PAX6, SALL2